Target: ILK
Organism: Homo sapiens
Identifier: Q13418
Protein name: Scaffold protein ILK

Regulation collected from pathway and interaction resources:
- PARVA (Alpha-parvin) acts on ILK [Adhesome, BioGRID, HINT, HPRD, IntAct, Lit-BM-17, SPIKE, Sparser, Wang; PMID 10592173, 11331308, 11694518, 12432066, 15284246, 16189514, 17353931, 17553790, 19798050, 21516116, 23612611, 23877428, 26186194, 22441983, 20005845, 25502805, 25852190, 26496610, 30367047, 32707033, 33961781, 35271311, 25416956, 31515488, 32296183, 23455922, 25738875]
- AKT1 (RAC-alpha serine/threonine-protein kinase) activates ILK [Adhesome, BioGRID, HPRD, PhosphoPoint, SPIKE, Wang; PMID 10592173, 11313365, 11825911, 9736715, 11278835, 11445557, 11546794, 12149249, 12176337, 14500673, 16189514]
- PXN (Paxillin) activates ILK [Adhesome, BioGRID, Cui2007, HINT, HPRD, KEGG, SIGNOR, Wang; PMID 10592173, 11304546, 11694518, 16936772, 17553790, 25852190, 26496610]
- ITGB1 (Integrin beta-1) activates ILK [Adhesome, BioGRID, CA1, Cui2007, HINT, HPRD, Lit-BM-17, SPIKE, Wang; PMID 11402068, 8538749, 9736715, 18339839, 16189514]
- GSK3B (Glycogen synthase kinase-3 beta) acts on ILK [HPRD, NetPath, PhosphoPoint, SPIKE; PMID 16936772, 9736715, 16799642, 16189514]
- PAK1 (Serine/threonine-protein kinase PAK 1) activates ILK [Adhesome, InnateDB, Kinexus, PhosphoSite, REACH, RLIMS-P, SIGNOR, Sparser, Wang, iPTMnet; PMID 17420447, 22521536, 25738875, 27642646]
- PRKCA (Protein kinase C alpha type) activates ILK [KEGG, NetworKIN, PhosphoSite, REACH, RLIMS-P, Sparser, iPTMnet; PMID 17570479, 17420447, 22521536]
- ILK (Scaffold protein ILK) activates ILK [HPRD, NetPath, PhosphoSite, SIGNOR, iPTMnet, phosphoELM; PMID 11313365, 16799642]
- APC (Adenomatous polyposis coli protein) inhibits ILK [NetPath, Wang; PMID 16799642]
- ILKAP (Integrin-linked kinase-associated serine/threonine phosphatase 2C) inhibits ILK [Adhesome, HPRD, Lit-BM-17, Wang; PMID 11331582]
- ITGAV (Integrin alpha-V) activates ILK [Adhesome, Wang; PMID 8538749]
- ITGB3 (Integrin beta-3) activates ILK [Adhesome, HPRD, Wang; PMID 12372433]
- PDK1 ([Pyruvate dehydrogenase (acetyl-transferring)] kinase isozyme 1, mitochondrial) acts on ILK [PhosphoPoint, SPIKE; PMID 16189514]
- PDPK1 (3-phosphoinositide-dependent protein kinase 1) acts on ILK [Adhesome, HPRD, PhosphoPoint; PMID 11313365]
- SHC1 (SHC-transforming protein 1) activates ILK [Adhesome, Wang; PMID 21900206]
- TMSB4X (Thymosin beta-4) activates ILK [HPRD, Wang; PMID 15565145]
- Signalling regulators without a cited paper, each activates ILK: CCN2, EDN1, GRB2, PPARD, RXRA, RXRB, RXRG, SOS1, SPP1, VTN [Wang]; PIK3CA [Cui2007, Wang]; PRKACA [KEGG]
- ERG (Transcriptional regulator ERG) represses transcription of ILK [TRRUST, DoRothEA confidence D; PMID 23027626]
- ETS1 (Protein C-ets-1) induces transcription of ILK [ExTRI, NTNU.Curated; PMID 19334037]
- TWIST1 (Twist-related protein 1) represses transcription of ILK [SIGNOR, TRRUST, DoRothEA confidence D; PMID 19051271]
- TWIST2 (Twist-related protein 2) represses transcription of ILK [SIGNOR, TRRUST, DoRothEA confidence D; PMID 19051271]
- Transcription factors without a cited paper, each regulates transcription of ILK: HIF1A [TFe, DoRothEA confidence A]
- hsa-miR-542-3p targets the mRNA of ILK [miRTarBase; PMID 21860426, 26286747]
- hsa-miR-145 targets the mRNA of ILK [miRTarBase; PMID 23104321]
- hsa-miR-625 targets the mRNA of ILK [miRTarBase; PMID 22677169]
- Phosphorylation at Thr173 by PAK1 [KEA, PhosphoSite, REACH, RLIMS-P, SIGNOR, Sparser; PMID 17420447, 22521536, 25738875, 27642646]; PRKCA [PhosphoSite, REACH, RLIMS-P, Sparser; PMID 22521536]
- Phosphorylation at Thr181 by PRKCA [PhosphoSite, REACH, Sparser; PMID 22521536]
- Phosphorylation at Ser246 by PAK1 [KEA, PhosphoSite, REACH, SIGNOR, Sparser; PMID 17420447, 22521536, 25738875, 27642646]
- Phosphorylation at Ser343 by ILK [HPRD, KEA, PhosphoSite, SIGNOR, phosphoELM; PMID 11313365]
- Binding partners, no direction known: CASP8 [Adhesome, HPRD, InnateDB; PMID 16936772]; CASP9 [HPRD, InnateDB; PMID 16936772]; DDB1 [HINT, SPIKE; PMID 17353931, 32707033, 17145710]; DPM1 [HINT, IntAct, SPIKE; PMID 17353931, 25852190, 17145710]; FANCI [HINT, IntAct, SPIKE; PMID 17353931, 32707033, 17145710]; FERMT2 [BioGRID, HINT; PMID 29237230, 25086068]; HSPB1 [Adhesome, HINT, SPIKE; PMID 17353931, 25852190, 17145710]; RSU1 [HINT, IntAct, SPIKE; PMID 17353931, 25852190, 26496610, 32707033, 33961781, 35271311, 17145710]; SLC4A1AP [IntAct, Lit-BM-17; PMID 17553790]

Intercellular roles and location: intracellular, plasma membrane, receptor
SIGNOR pathways: Integrin Signaling
NetPath pathways: Brain-derived neurotrophic factor (BDNF); Notch; Tumor necrosis factor (TNF) alpha; Wnt